Organism: Homo sapiens

Regulation collected from pathway and interaction resources:
1. PTK2 (Focal adhesion kinase 1) inhibits (majority of sources) or activates [this gene product] [Adhesome, HPRD, PhosphoNetworks, PhosphoPoint, PhosphoSite, REACH, SIGNOR, Sparser, Wang, dbPTM, iPTMnet, phosphoELM; PMID 11369769, 16291744, 20940419, 23454549, 19229129, 20159040, 25860875, 29642469, 34099805]
2. TTN (Titin) acts on [this gene product] [BioGRID, HINT, HPRD, Lit-BM-17, PhosphoPoint, SPIKE; PMID 11305911, 11101506, 9501083, 11846417, 16713569]
3. CAMK2A (Calcium/calmodulin-dependent protein kinase type II subunit alpha) acts on [this gene product] [HPRD, Lit-BM-17, PhosphoPoint, SPIKE; PMID 12223541, 25241761, 16713569]
4. PKN1 (Serine/threonine-protein kinase N1) acts on [this gene product] [HPRD, PhosphoPoint, SPIKE; PMID 11802708, 9030526, 16713569]
5. GIPC1 (PDZ domain-containing protein GIPC1) acts on [this gene product] [HPRD, PDZBase, SPIKE; PMID 10198040, 16713569]
6. PTPN1 (Tyrosine-protein phosphatase non-receptor type 1) inhibits (majority of sources) or activates [this gene product] [Adhesome, DEPOD, HPRD, HPRD-phos, SIGNOR, SPIKE, Wang; PMID 16291744, 17145710]
7. CAPN1 (Calpain-1 catalytic subunit) inhibits [this gene product] [Adhesome, Wang; PMID 8617943]
8. CDK5 (Cyclin-dependent kinase 5) acts on [this gene product] [HPRD, PhosphoPoint; PMID 12223541]
9. MYC (Myc proto-oncogene protein) activates [this gene product] [SPIKE; PMID 17093053]
10. PLD1 (Phospholipase D1) inhibits [this gene product] [Adhesome; PMID 10801846]
11. PTPN6 (Tyrosine-protein phosphatase non-receptor type 6) inhibits [this gene product] [Adhesome, DEPOD, HPRD, Wang; PMID 15070900]
12. SHANK1 (SH3 and multiple ankyrin repeat domains protein 1) activates [this gene product] [SIGNOR; PMID 28179641]
13. SHANK2 (SH3 and multiple ankyrin repeat domains protein 2) activates [this gene product] [SIGNOR; PMID 28179641]
14. SHANK3 (SH3 and multiple ankyrin repeat domains protein 3) activates [this gene product] [SIGNOR; PMID 28179641]
15. Signalling regulators without a cited paper, each acts on [this gene product]: A0A059VC25 [iPTMnet]
16. Signalling regulators without a cited paper, each inhibits [this gene product]: CAPN2 [Wang]
17. Signalling regulators without a cited paper, each activates [this gene product]: RAC1, RHOA, TGFB1 [Wang]
18. AR (Androgen receptor) regulates transcription of [this gene product] [HTRIdb; PMID 20610535]
19. Dephosphorylation at Tyr12 by PTPN1 [DEPOD, HPRD, SIGNOR; PMID 16291744]
20. Phosphorylation at Tyr12 by PTK2 [HPRD, KEA, PhosphoNetworks, PhosphoSite, REACH, SIGNOR, Sparser, dbPTM, phosphoELM; PMID 11369769, 16291744, 19229129, 20159040, 23454549, 25860875, 29642469, 34099805]; PTPN1 [SIGNOR; PMID 16291744]
21. Binding partners, no direction known: ACTB [Adhesome, Wang; PMID 10592173, 5667356]; ACTG1 [Cui2007, Wang]; [this gene product] [BioGRID, HINT, HPRD; PMID 11470434, 11423549, 11573089, 12223541]; ACTN3 [HuRI, InnateDB; PMID 25416956]; ADORA2A [HPRD, SPIKE; PMID 12837758, 16713569]; APAF1 [Cui2007, Wang]; APC [SPIKE; PMID 20936779]; ATXN2 [HPRD, SPIKE; PMID 16713569]; C14orf119 [HINT, HuRI, IntAct; PMID 35271311, 32296183]; CDK5R1 [HPRD, Lit-BM-17, SPIKE; PMID 12223541, 16713569]; CDK5R2 [HPRD, Lit-BM-17, SPIKE; PMID 12223541, 16713569]; COIL [HPRD, SPIKE; PMID 16713569]; COL17A1 [HPRD, Lit-BM-17, SPIKE; PMID 11739652, 16713569]; CSRP1 [Adhesome, HPRD, Wang; PMID 10926853, 9314536]; CSRP3 [HPRD, SPIKE; PMID 12642359, 16713569]; CTNNA1 [BioGRID, HPRD, Lit-BM-17, MPPI, SPIKE, Wang; PMID 7790378, 25241761, 9326449, 16713569]; EPM2AIP1 [HuRI, InnateDB, IntAct; PMID 25416956, 32296183]; FBP1 [HPRD, SPIKE; PMID 12507293, 16713569]; FXN [HPRD, SPIKE; PMID 16713569]; GFI1B [HPRD, SPIKE; PMID 16713569]; GRIN2A [HPRD, SPIKE; PMID 11854440, 16713569]; HSPB1 [Adhesome, Lit-BM-17; PMID 25277244]; ITGB1 [Adhesome, Wang; PMID 15721583, 2116421]; ITGB3 [Adhesome, Wang; PMID 2116421]; MAGEA11 [HPRD, SPIKE; PMID 16189514, 16713569]; MICALL2 [HuRI, InnateDB, IntAct; PMID 25416956, 32296183]; MYOT [BioGRID, HPRD, SPIKE; PMID 12499399, 10369880, 16713569]; MYOZ1 [HPRD, HuRI, IntAct, SPIKE; PMID 11842093, 16189514, 32296183, 16713569]; MYOZ2 [HINT, HPRD, HuRI, InnateDB, IntAct, SPIKE; PMID 25910212, 11842093, 25416956, 32296183, 16713569]; OAS1 [HINT, InnateDB, IntAct; PMID 25910212, 25416956, 31515488]
22. Binding partners, no direction known: PALLD [Adhesome, HPRD, Wang; PMID 15147863, 16125169]; PARVB [Adhesome, Wang; PMID 15159419]; PDLIM1 [HINT, HPRD, Lit-BM-17, SPIKE; PMID 10753915, 11110697, 33961781, 11973348, 26186194, 16713569]; PDLIM5 [HPRD, SPIKE; PMID 10833443, 16713569]; PKD1 [Adhesome, HPRD; PMID 11113628]; PYGB [HPRD, SPIKE; PMID 12211109, 16713569]; RAVER1 [Adhesome, HPRD, Wang; PMID 11724819]; SDC4 [Adhesome, Wang; PMID 12493766]; SORBS2 [Adhesome, Lit-BM-17, Wang; PMID 16125169, 20886612]; SPTAN1 [Cui2007, Wang]; SSX2IP [HPRD, SPIKE, Wang; PMID 12446711, 16713569]; TES [Adhesome, HPRD, SPIKE, Wang; PMID 12695497, 16713569]; TLN1 [Cui2007, Wang]; VCL [Adhesome, Cui2007, HPRD, Wang; PMID 10592173, 15988023]; XRCC4 [HPRD, SPIKE; PMID 16189514, 16713569]; ZYX [Adhesome, BioGRID, Cui2007, HINT, HPRD, Lit-BM-17, SPIKE, Wang; PMID 10224105, 10592173, 11423549, 1541635, 16713569]

Intercellular roles and location: ecm, extracellular, intracellular, intracellular intercellular related, plasma membrane
SIGNOR pathways: Axon guidance; Glutamatergic synapse; YAP/TAZ regulation
NetPath pathways: Epidermal growth factor receptor (EGFR)

Target: ACTN1
Identifier: P12814
Protein name: Alpha-actinin-1